L-valine biosynthesis in Helicobacter pylori (strain P12)

Class: Amino-acid biosynthesis

Sub-pathway: L-valine from pyruvate
Step 2 of 4: Ketol-acid reductoisomerase (NADP(+)), gene ilvC (HPP12_1582), UniProt C0QMX0, EC 1.1.1.86
  (2R)-2,3-dihydroxy-3-methylbutanoate + NADP(+) = (2S)-2-acetolactate + NADPH + H(+) [RHEA:22068]
  (2R,3R)-2,3-dihydroxy-3-methylpentanoate + NADP(+) = (S)-2-ethyl-2-hydroxy-3-oxobutanoate + NADPH + H(+) [RHEA:13493]
  Cofactors: Mg(2+)
  Function: Involved in the biosynthesis of branched-chain amino acids (BCAA). Catalyzes an alkyl-migration followed by a ketol-acid reduction of (S)-2-acetolactate (S2AL) to yield (R)-2,3-dihydroxy-isovalerate. In the isomerase reaction, S2AL is rearranged via a Mg-dependent methyl migration to produce 3-hydroxy-3-methyl-2-ketobutyrate (HMKB). In the reductase reaction, this 2-ketoacid undergoes a metal-dependent reduction by NADPH to yield (R)-2,3-dihydroxy-isovalerate.
  Evidence for the pathway: by sequence model
